Complex: SURF complex
Species: Homo sapiens
Database: CORUM
Description: The SURF complex accumulated greatly when Upf2 or Y14 was depleted or the Upf2-binding region of Upf1 is mutated. SMG-1 forms a complex with Upf1, eRF1, and eRF3 in a Upf2- and Y14-independent manner.
Synonyms: ETF1-GSPT1-SMG1-UPF1 complex; SMG-1-UPF-ERF1-ERF3 complex (SURF)
Functions: nuclear-transcribed mRNA catabolic process, nonsense-mediated decay; regulation of translational termination
Cell line: HeLa cells
Purification: anti bait coimmunoprecipitation
Reference: PMID 16452507

Subunits (4):
- SMG1 (SMG1 nonsense mediated mRNA decay associated PI3K related kinase): Serine/threonine-protein kinase SMG1
- UPF1 (UPF1 RNA helicase and ATPase): Regulator of nonsense transcripts 1
- ETF1 (eukaryotic translation termination factor 1): Eukaryotic peptide chain release factor subunit 1
- GSPT1 (G1 to S phase transition 1): Eukaryotic peptide chain release factor GTP-binding subunit ERF3A
